# Metabolism and Physiological Effects of 3-Carboxy-4-methyl-5-propyl-2-furanpropionic acid (CMPF) (SMP0125515, PW127073)

Organism: Homo sapiens
Category: Metabolite Pathway / Metabolic

## Summary
3-Carboxy-4-methyl-5-propyl-2-furanpropionic acid (CMPF), also known as 2-(2-carboxyethyl)-4-methyl-4-propylfuran-3-carboxylic acid or 3-carboxy-4-methyl-5-propyl-2-furanpropanoic acid is a potent uremic toxin which significantly accumulates in the serum of chronic kidney disease patients. CMPF is believed to be formed from the consumption of furan fatty acids in fish, fruits, and vegetables. The furan fatty acids are probably converted to CMPF by microbes in the gut through unknown means. CMPF then enters the blood where in large concentrations such as cases of chronic kidney disease. CMPF is a strong inhibitor of mitochondrial respiration and causes thyroid dysfunction. CMPF also competitively inhibits the OAT3 transporters in the kidneys which inhibits renal secretion of various drugs and endogenous organic acids. CMPF also competively inhibits organic anion transports (OATs) at the blood-brain barrier, which is thought to cause neurological abnormalities. CMPF is elevated in diabetes and has been found to induce beta cell dysfunction.

## Proteins
Solute carrier family 22 member 8 (SLC22A8, Q8TCC7); Solute carrier family 22 member 5 (SLC22A5, O76082); Canalicular multispecific organic anion transporter 2 (ABCC3, O15438); Transporter

## Genes in the diagram
BUN20_03460

## Compounds and other labels in the diagram
Fatty acid; Fatty Acids; Furan

## References
PMID 22626821, PMID 12388676, PMID 19083276, PMID 11967025, PMID 29051014, PMID 24703697, PMID 15644426, PMID 10049739, PMID 14702039